Reaction: O2 + 5-Methoxy-DL-tryptophan <-> 5-Methoxy-N-formylkynurenine (SABIO-RK)

Homo sapiens: indoleamine 2,3-dioxygenase (EC 1.13.11.52), IDO1 (P14902). Source: Substrate Oxidation by Indoleamine 2,3-Dioxygenase: EVIDENCE FOR A COMMON REACTION MECHANISM (PMID 26511316).
  O2 + 5-Methoxy-DL-tryptophan => 5-Methoxy-N-formylkynurenine; cofactor Heme; recombinant; pH 8, 25 °C; kcat 0.78 ± 0.06 s^-1, Km(5-Methoxy-DL-tryptophan) 4e-05 ± 1.6e-05 M
Homo sapiens: indoleamine 2,3-dioxygenase (EC 1.13.11.52), IDO2 (Q6ZQW0). Source: Human indoleamine 2,3-dioxygenase-2 has substrate specificity and inhibition characteristics distinct from those of indoleamine 2,3-dioxygenase-1 (PMID 24875753).
  5-Methoxy-DL-tryptophan + O2 => 5-Methoxy-N-formylkynurenine; tissue liver; cofactor Heme; rate law Michaelis-Menten; recombinant; pH 7.5, 25 °C; concentration(5-Methoxy-DL-tryptophan) 1e-05 to 0.005 M, kcat/Km(5-Methoxy-DL-tryptophan) 294 M^-1 s^-1, concentration(unknown compound) 4e-07 to 2e-06 M, Km(5-Methoxy-DL-tryptophan) 0.000547 ± 2.9e-05 M, kcat 0.161 ± 0.003 s^-1